A KEGG ortholog group

[Pathways]
Protein processing in endoplasmic reticulum (map04141)

[Diseases]
Type 2 diabetes mellitus (H00409)
Deafness, autosomal dominant (H00604)
Wolfram syndrome (H00854)
Cataract (H01202)
Bilateral sudden sensorineural hearing loss (H01705)

This ortholog is wolfamin.
KEGG ortholog K14020
Symbol: WFS1

[Genes in model organisms]
Homo sapiens (human): WFS1
Mus musculus (house mouse): Wfs1
Drosophila melanogaster (fruit fly): wfs1
Rattus norvegicus (rat): Wfs1
Danio rerio (zebrafish): wfs1b, wfs1a

[References]
Takei D et al. WFS1 protein modulates the free Ca(2+) concentration in the endoplasmic reticulum. FEBS Lett 580:5635-40 (2006) doi:10.1016/j.febslet.2006.09.007
Fonseca SG et al. Wolfram syndrome 1 gene negatively regulates ER stress signaling in rodent and human cells. J Clin Invest 120:744-55 (2010) doi:10.1172/JCI39678
